EC 4.2.1.39, gluconate dehydratase (SABIO-RK enzyme)
Other names: D-gluconate hydro-lyase (2-dehydro-3-deoxy-D-gluconate-forming); D-gluconate dehydratase; D-gluconate hydro-lyase
Class: Lyases > Carbon-oxygen lyases > Hydro-lyases

Reactions measured:
- D-Gluconate <-> H2O + 2-Dehydro-3-deoxy-D-gluconate
- D-Galactonate <-> H2O + 2-Dehydro-3-deoxy-D-galactonate